FTS-Hook-FHIP cargo adaptor complex, FHIP2A-HOOK2 variant
Organism: Homo sapiens
Complex Portal accession: CPX-2357
Also called: FHF complex; Fused toes homolog-Hook-FHIP complex

Adaptor complex required for dynein-dynactin-dependent retrograde intracellular transport, the formation of distinct cargo adaptor complex variants enable dynein to be linked to different cellular cargoes.

Gene Ontology: microtubule binding (GO:0008017); FHF complex (GO:0070695); dynein complex binding (GO:0070840); protein transport along microtubule (GO:0098840)

Components:
- FHIP2A (FHF complex subunit HOOK interacting protein 2A, UniProt Q5W0V3)
- HOOK2 (Protein Hook homolog 2, UniProt Q96ED9)
- AKTIP (AKT-interacting protein, UniProt Q9H8T0)

hu.MAP: huMAP3_09132.1
Evidence: biological system reconstruction evidence based on inference from background scientific knowledge used in manual assertion (ECO:0005547)
References: PMID 34882091, PMID 32073997